HTR1E-mediated serotonin signaling via G-alpha-i (inhibitory), inhibiting adenylate cyclase) (Human).
GO-CAM causal activity model. Organism: Homo sapiens.
Gene products: ADCY6, GNAI1, HTR1E

Activities in causal order:
1. Gi/o-coupled serotonin receptor activity, enabled by HTR1E [direct assay: PMID 33762731]
   input: GNAI1 [PMID 33762731]
   occurs in: plasma membrane [PMID 21422162]
   part of: adenylate cyclase-inhibiting serotonin receptor signaling pathway [PMID 33762731]
   small-molecule activator (+): serotonin(1+)
   directly positively regulates (+) step 2 (GNAI1 G protein activity) [direct assay: PMID 33762731]
2. G protein activity, enabled by GNAI1 [direct assay: PMID 33762731]
   occurs in: cytoplasmic side of plasma membrane [PMID 17635935]
   part of: adenylate cyclase-inhibiting serotonin receptor signaling pathway [PMID 33762731]
   directly negatively regulates (-) step 3 (ADCY6 adenylate cyclase activity) [sequence similarity: GO_REF:0000024]
3. adenylate cyclase activity, enabled by ADCY6 [direct assay: PMID 17916776, PMID 23842570]
   output: 3',5'-cyclic AMP [PMID 17916776, PMID 23842570]
   part of: adenylate cyclase-inhibiting serotonin receptor signaling pathway [GO_REF:0000024]